Candidate Homo sapiens genes, from OCR of the figure and alias matching: G6PD, TKT, SRC, LDHA

Caption: Regulation of glycolysis, glutaminolysis and de novo nucleotide biosynthesis in tumor cells. Oncogenic activation of the PI3K/Akt and Myc pathways promotes glucose and glutamine uptake and catabolism. Tumor cells obtain precursors (in pink rectangles) including ribose 5-phosphate, glycine, glutamine, aspartate and NADPH for de novo biosynthesis from glucose and glutamine metabolism. Increased glucose uptake and PFK-1 activity by the PI3K/Akt pathway, inactivation of PK-M2 by p-Tyr signaling, as well as HIF-1-induced TKT activation allows glycolytic intermediates to enter the non-oxidative PPP for ribose 5-phosphate production in tumor cells. Hatched lines indicate that the oxidative arm of PPP is not the main pathway for ribose 5-phosphate or NADPH production in tumor cells. Glutamine is converted to lactate if mitochondrial malate is exported into the cytoplasm and decarboxylated to produce pyruvate by malic enzyme (ME). The glutaminolysis pathway and the reaction catalyzed by cytosolic isocitrate dehydrogenase (ICD) may serve as the major sources of NADPH for de novo nucleotide biosynthesis in tumor cells [,,]. In addition to its role in providing tumor cells with NADPH, Myc also directly regulates several genes encoding key enzymes in the purine and pyrimidine biosynthetic pathway. Abbreviations: P, phosphate; G6P, glucose 6-phosphate; F6P, fructose 6-phosphate; F1,6BP, fructose 1,6-bisphosphate; GA3P, glyceraldehyde 3-phosphate; DHAP, dihydroxyacetone phosphate; 3-PG, 3-phosphoglycerate; PEP, phosphoenolpyruvate; OAA, oxaloacetate; G6PD, glucose 6-phosphate dehydrogenase; PFK-1, phosphofructokinase-1; TKT, transketolase; PK-M2, pyruvate kinase M2; LDHA, lactate dehydrogenase A; ME, malic enzyme; ICD, isocitrate dehydrogenase.
Paper: The molecular determinants of de novo nucleotide biosynthesis in cancer cells. Xuemei Tong, et al. Curr Opin Genet Dev. ;19(1):32-37. PMC2707261, F1
Pathway figure: Regulation of glycolysis, glutaminolysis and de novo nucleotide biosynthesis in tumor cells
